SB 206553
Rattus norvegicus, Comparative Toxicogenomics Database, MeSH C094868

Interactions in context:
- SB 206553 inhibits the reaction [Fluoxetine results in increased expression of FOS protein] (PMID 16521035)
- [volinanserin binds to and results in decreased activity of HTR2A protein] inhibits the reaction [SB 206553 results in increased susceptibility to Methamphetamine] (PMID 11751031)
- SB 206553 binds to and results in decreased activity of HTR2B protein (PMID 16521035)
- SB 206553 binds to and results in decreased activity of HTR2C protein (PMID 16521035)

Effects on cell and tissue processes:
- SB 206553 affects the reaction [Serotonin results in increased excitatory postsynaptic potential], in Prefrontal Cortex, Pyramidal Cells (PMID 10078993)
